Organism: Homo sapiens
Source: DisGeNet, disease

Members (4):
DUOX2, IGSF1, TPO, TSHR

Category: Myxedema, Congenital